# The PlsY/YqiH (PlsY) Family (TC 9.B.31)

Transporter Classification Database family. Class 9: Incompletely Characterized Transport Systems; subclass 9.B: Putative transport proteins.

The PlsY/YqiH (PlsY) Family The integral membrane glycerol 3-phosphate (G3P) acyltransferase, PlsY, catalyses the committed and essential step in bacterial phospholipid biosynthesis by acylation of G3P, forming lysophosphatidic acid. The enzyme contains no known acyltransferase motifs, lacks eukaryotic homologs, and uses acyl-phosphate as acyl donor, as opposed to acyl-CoA or acyl-carrier protein, used by other acyltransferases. Several PlsY inhibitors are potential antimicrobials. Li et al. 2017 determined the crystal structure of PlsY at 1.48 A resolution, revealing a seven-transmembrane helix fold. Four additional substrate- and product-bound structures uncovered the atomic details of its relatively inflexible active site. A different acylation mechanism of 'substrate-assisted catalysis' was proposed that, unlike other acyltransferases, does not require a proteinaceous catalytic base to complete.